# Hsd17b10, hydroxysteroid (17-beta) dehydrogenase 10 (Rattus norvegicus)

Lipid-related gene in the LIPID MAPS Proteome Database (LMP012682). Gene ID 63864. UniProt O70351.

Synonyms: Hadh2;
Map Location: Xq21
EC Number: 1.1.1.35
Summary: a type 10 17beta-hydroxysteroid dehydrogenase enzyme of the mitochondria [RGD, Feb 2006]
Catalytic Activity: (2S,3S)-3-hydroxy-2-methylbutanoyl-CoA + NAD(+) = 2-methylacetoacetyl-CoA + NADH.
Catalytic Activity: (S)-3-hydroxyacyl-CoA + NAD(+) = 3-oxoacyl-CoA + NADH.
Catalytic Activity: Testosterone + NAD(P)(+) = androst-4-ene-3,17- dione + NAD(P)H.
Function: Functions in mitochondrial tRNA maturation. Part of mitochondrial ribonuclease P, an enzyme composed of MRPP1/TRMT10C, MRPP2/HSD17B10 and MRPP3/KIAA0391, which cleaves tRNA molecules in their 5'-ends. Catalyzes the beta-oxidation at position 17 of androgens and estrogens and has 3-alpha-hydroxysteroid dehydrogenase activity with androsterone. Catalyzes the third step in the beta-oxidation of fatty acids. Carries out oxidative conversions of 7-alpha-OH and 7-beta-OH bile acids. Also exhibits 20-beta-OH and 21-OH dehydrogenase activities with C21 steroids (By similarity)
Similarity: Belongs to the short-chain dehydrogenases/reductases (SDR) family
Subcellular Location: Mitochondrion .
Subunit: Homotetramer. Interacts with MRPP1/TRMT10C and MRPP3/KIAA0391 (By similarity)
KEGG pathways: Alzheimer's disease; Metabolic pathways; Valine, leucine and isoleucine degradation
Reactome pathways: Branched-chain amino acid catabolism; Metabolism; Metabolism of amino acids and derivatives
GO function: 3-hydroxy-2-methylbutyryl-CoA dehydrogenase activity (IEA); 3-hydroxyacyl-CoA dehydrogenase activity (IEA); acetoacetyl-CoA reductase activity (IDA); beta-amyloid binding (IDA); estradiol 17-beta-dehydrogenase activity (IDA); estrogen receptor binding (IPI); identical protein binding (IDA); NAD binding (IDA); steroid binding (IDA); testosterone dehydrogenase [NAD(P)] activity (IEA)
GO process: cell aging (IEP); Leydig cell differentiation (IEP); protein homotetramerization (IDA); tRNA processing (IEA)
GO component: mitochondrion (ISS)
Domains: Glucose/ribitol dehydrogenase; NAD(P)-binding domain; Short-chain dehydrogenase/reductase SDR; Short-chain dehydrogenase/reductase, conserved site